Text mining of the figure suggests these Homo sapiens genes: LIF, STAT3, RET, E2F1, LIFR
Text mining of the figure suggests these Mus musculus genes: Lif, ras, Stat3, Ret, E2f1

Caption: LIF/JAK/STAT3-mediated growth inhibitory signaling in medullary thyroid cancer. Activation of the Ras/Raf/MEK/ERK pathway induces RET downregulation, growth inhibition, and differentiation in MTC cells by inducing expression and secretion of LIF, which activates STAT3 in an autocrine/paracrine mode.
Paper: The Role of STAT3 in Thyroid Cancer. Nadiya Sosonkina, et al. Cancers (Basel). 2014 Mar;6(1):526-544. PMC3980610, F1
Pathway figure: LIF/JAK/STAT3-mediated growth inhibitory signaling in medullary thyroid cancer
